Text mining of the figure suggests these Homo sapiens genes: ACVRL1, ACVR1, TGFBR2, BMPR1A, ACVR1B, ACVR2B, TGFBR1, BMPR2, BMPR1B, AMHR2, ACVR1C, BMP2, SMAD1, SMAD5, SMAD9, SMAD2, SMAD3, SMAD4, FST

Caption: Schematic illustration of TGFβ superfamily signaling and its involvement in decidualization. a A diagram of TGFβ superfamily signaling. TGFβ superfamily ligands (e.g., TGFβs, activins, and BMPs) induce the formation of membrane-associated receptor complexes comprising type 1 and type 2 receptors. Activated receptor machinery phosphorylates SMAD proteins (i.e., SMAD2/3 and SMAD1/5/9), which cooperate with SMAD4 to function in a canonical pathway. The non-canonical pathways generally include, but are not limited to, ERK1/2, JNK, P38, and PI3K/AKT, the activation of which is SMAD-independent. b TGFβ signaling components and uterine decidualization. Experimental evidence, particularly those from genetically modified mouse models, has revealed critical functions of various TGFβ signaling elements in the process of uterine decidualization. Disruption of BMP2, ACVR1, BMPR1A, BMPR2, SMAD1/5/4, SMAD3, or FST leads to defects in uterine decidualization. In contrast, LEFTY seems to be a suppressor of uterine decidualization. Further clarification of the function of TGFβ superfamily ligands (e.g., TGFβs and activins) and the usage of type 1 and type 2 receptors by different signaling molecules is warranted. Studies are also needed to assess the role of the non-canonical TGFβ signaling branch in decidualization and potential interactions between TGFβ superfamily signaling and epigenetic modifications and microRNAs in this key remodeling event. As decidualization is a highly orchestrated process regulated by hormonal, cellular, and molecular mechanisms, this diagram focuses on highlighting molecules associated with the TGFβ signaling pathway
Paper: TGFβ superfamily signaling and uterine decidualization. Nan Ni, et al. Reprod Biol Endocrinol. 2017;15:84. PMC5640934, F1
Pathway figure: TGFB superfamily signaling and its involvement in decidualization
